Text mining of the figure suggests these Homo sapiens genes: BCR, CD72, CD22, SRC, SYK, PLCG2, BLNK, BTK, PDK1, BCL10, MALT1, TRAF2, TRAF6, ID2, RELA, ELK1, NFKB1
Text mining of the figure suggests these Mus musculus genes: ag, Bcr, Cd72, Cd22, Src, Syk, Plcg2, Blnk, Btk, Pdk1, Bcl10, Malt1, Traf2, Traf6, Id2, Rela, Elk1, Nfkb1

Caption: BCR is activated by antigens. BCR’s adaptor Igα and Igβ contain ITAM. Engaging BCR by antigen recruits Src and Syk to phosphorylate Igα β ITAM. Phosphorylated ITAM recruits BCAP to activate the PI3K/AKT signaling pathway. Src also phosphorylates ITIM of CD22 and CD72, which recruits signaling suppressors SHP1 and SHIP1 to enforce a negative feedback regulation of BCR signaling. Signal transduction downstream of Syk can be classified into three major pathways: (1): BTK→BLNK→PLC-γ2→PKCβ→CBM complex→TRAF6/TRAF2→TAK1→NF-κB1; (2): Vav→Rac→Raf→JNK→c-Jun/AP-1; (3) BCAP→PI3K→AKT→Foxo1/Blimp-1/ID2 (See details in text).
Paper: Signaling Control of Antibody Isotype Switching. Zhangguo Chen, et al. Adv Immunol. ;141:105-164. PMC7875453, F2
Pathway figure: BCR signaling pathways
